Possible Homo sapiens genes, matched automatically to the figure's text: APP, CAT, CA1, RHOJ, MAPK4

Caption: Exercise activates the EGFR/insulin signaling. (A) Heat map of reversed DEGs within the insulin signaling in different cell clusters. The pink color on the left indicates if the gene is a DEG in the cell type. (B–C) RNAscope analysis of Stxbp1, a gene of the insulin/EGFR pathway with known function in neurotransmission and a robust reversed expression pattern in EN. Scale bar, 200 µm. n = 3 mice. Bar graphs show the mean with S.E.M. Asterisks indicate significant differences by t‐test. ns, non‐significant. (D) EGFR pathway with DEGs highlighted in red. (E) Insulin pathway with DEGs highlighted in red. Images were generated from the KEGG pathway database. DEGs, differentially expressed genes; EGFR, epidermal growth factor receptor; EN, excitatory neurons
Paper: Multi‐omics delineate growth factor network underlying exercise effects in an Alzheimer's mouse model. Xin Li, et al. Alzheimers Dement. 2025 Mar;21(3). PMC11953571, F3
Pathway figure: Exercise activates the EGFR/insulin signaling
